coenzyme-Q7 (cpd25792) in ModelSEED biochemistry

formula C44H66O4, charge 0, mass 658.0; SMILES COC1=C(OC)C(=O)C(C/C=C(\C)CC/C=C(\C)CC/C=C(\C)CC/C=C(\C)CC/C=C(\C)CC/C=C(\C)CCC=C(C)C)=C(C)C1=O; InChIKey DBESHHFMIFSNRV-RJYQSXAYSA-N

Synonyms: UQ7; ubiquinone(7); ubiquinone-7

MetaCyc CPD-9717

Consumed in:
- coenzyme-Q7 + Donor-H2 <=> Acceptor + ubiquinol(7) (rxn25511)
- NADPH + H+ + coenzyme-Q7 => NADP + ubiquinol(7) (rxn36838, EC 1.6.5.2)
- NADH + H+ + coenzyme-Q7 => NAD + ubiquinol(7) (rxn36839, EC 1.6.5.2, 1.6.5.3)
- S-Dihydroorotate + coenzyme-Q7 => Orotate + ubiquinol(7) (rxn38870, EC 1.3.5.2)
- beta-D-Glucose + coenzyme-Q7 => Gluconolactone + ubiquinol(7) (rxn38876, EC 1.1.5.2)
- L-Lactate + coenzyme-Q7 => Pyruvate + ubiquinol(7) (rxn38892)
- 2 H+ + coenzyme-Q7 => ubiquinol(7) (rxn38982)
- Glycerol-3-phosphate + coenzyme-Q7 => Glycerone-phosphate + ubiquinol(7) (rxn38988, EC 1.1.99.5)
- Succinate + coenzyme-Q7 => Fumarate + ubiquinol(7) (rxn38991, EC 1.3.5.1)